Kinetic measurements of one enzymatic reaction
Bacillus licheniformis: unspecific monooxygenase (EC 1.14.14.1), cypE (Q65GU6). Source: Cloning, expression and characterisation of CYP102A7, a self-sufficient P450 monooxygenase from Bacillus licheniformis (PMID 18483737).
  - forward direction; rate law Michaelis-Menten; recombinant; pH 7.5; Km(12-Methyl-tetradecanoic acid) 1.29e-05 ± 2.6e-06 M, Kd(12-Methyl-tetradecanoic acid) 3.5e-06 ± 6e-07 M, concentration(NADPH) 0.00015 M, kcat 13.87 ± 0.5183 s^-1, concentration(12-Methyl-tetradecanoic acid) 0 to 0.0003 M, concentration(unknown compound) 5e-08 to 1.5e-06 M
Bacillus subtilis: unspecific monooxygenase (EC 1.14.14.1), cypB (O08336). Source: Expression, purification, and characterization of Bacillus subtilis cytochromes P450 CYP102A2 and CYP102A3: flavocytochrome homologues of P450 BM3 from Bacillus megaterium (PMID 15122913).
  - forward direction; rate law Hill Cooperativity; recombinant; pH 7.4, 30 °C; Kd(12-Methyl-tetradecanoic acid) 6.34e-05 ± 1.6e-06 M, S_half(12-Methyl-tetradecanoic acid) 6.91e-05 ± 2e-06 M, concentration(unknown compound) 1e-08 to 1e-07 M, concentration(12-Methyl-tetradecanoic acid) 0 to 0.001 M, concentration(NADPH) 0.0002 M, kcat 34.25 ± 1.5 s^-1
Bacillus subtilis: unspecific monooxygenase (EC 1.14.14.1), cypD (O08394). Source: Expression, purification, and characterization of Bacillus subtilis cytochromes P450 CYP102A2 and CYP102A3: flavocytochrome homologues of P450 BM3 from Bacillus megaterium (PMID 15122913).
  - forward direction; rate law Hill Cooperativity; recombinant; pH 7.4, 30 °C; concentration(NADPH) 0.0002 M, kcat 70.25 ± 1.667 s^-1, concentration(unknown compound) 1e-08 to 1e-07 M, Kd(12-Methyl-tetradecanoic acid) 8.99e-05 ± 4.8e-06 M, concentration(12-Methyl-tetradecanoic acid) 0 to 0.001 M, S_half(12-Methyl-tetradecanoic acid) 7.72e-05 ± 1.4e-06 M

Reaction: H+ + NADPH + O2 + 12-Methyl-tetradecanoic acid <-> H2O + NADP+ + Hydroxylated 12-methyl-tetradecanoic acid (SABIO-RK)